Reaction: [Wnt]-O-(9Z)-hexadec-9-enoyl-L-serine acylhydrolase
KEGG reaction R11202

Equation:
[Wnt]-O-(9Z)-hexadec-9-enoyl-L-serine + H2O <=> [Wnt]-L-serine + (9Z)-Hexadecenoic acid

Compounds:
- H2O (C00001, H2O)
- (9Z)-Hexadecenoic acid (C08362, C16H30O2)
- [Wnt]-O-(9Z)-hexadec-9-enoyl-L-serine (C21171, C20H34N2O4R2)
- [Wnt]-L-serine (C21172, C4H6N2O3R2)

Substrate-product pairs:
- (9Z)-Hexadecenoic acid / [Wnt]-O-(9Z)-hexadec-9-enoyl-L-serine (RC00020)
- [Wnt]-O-(9Z)-hexadec-9-enoyl-L-serine / [Wnt]-L-serine (RC00041)

Enzymes:
- [Wnt protein] O-palmitoleoyl-L-serine hydrolase (EC 3.1.1.98)

Orthologs:
- O-palmitoleoyl-L-serine hydrolase (NOTUM, K19882): human NOTUM; Arabidopsis AT2G46930, AT3G05910, AT3G09405, AT3G09410, AT3G62060, AT4G19420, AT5G23870, AT5G26670

Cross-references:
- RHEA: 45343
